# Galactitol-specific phosphotransferase enzyme IIA component (gatA, PA4483); also called EIIA-Gat, PTS system galactitol-specific EIIA component

Organism: Pseudomonas aeruginosa PAO1
Location: Cytoplasm (Potential)
General function: Involved in transporter activity
Specific function: The phosphoenolpyruvate-dependent sugar phosphotransferase system (sugar PTS), a major carbohydrate active -transport system, catalyzes the phosphorylation of incoming sugar substrates concomitantly with their translocation across the cell membrane. This system is involved in galactitol transport

## Reactions
Protein EIIA N(pi)-phospho-L-histidine + protein EIIB => protein EIIA + protein EIIB N(pi)-phospho-L-histidine/cysteine
Galactitol + Protein N(pi)-phospho-L-histidine <=> Galactitol 1-phosphate + Protein histidine
Protein N(pi)-phospho-L-histidine + Sugar <=> Protein histidine + Sugar phosphate
Galactitol + HPr - phosphorylated => Galactose 1-phosphate + HPr

## Pathways
Amino sugar and nucleotide sugar metabolism (pae00520); Ascorbate and aldarate metabolism (pae00053); Fructose and mannose metabolism (pae00051); Galactose metabolism (pae00052); Glycolysis / Gluconeogenesis (pae00010); Metabolic pathways (pae01100); Microbial metabolism in diverse environments (pae01120); Pentose phosphate pathway (pae00030); Starch and sucrose metabolism (pae00500)

## Metabolites
Galactitol; Galactitol 1-phosphate; Galactose 1-phosphate; Phosphoenolpyruvic acid; Pyruvic acid

## Gene Ontology
Function: cation transmembrane transporter activity; cation:sugar symporter activity; ion transmembrane transporter activity; solute:cation symporter activity; substrate-specific transmembrane transporter activity; sugar:hydrogen symporter activity; transmembrane transporter activity; transporter activity
Process: carbohydrate transport; establishment of localization; phosphoenolpyruvate-dependent sugar phosphotransferase system; transport